Organism: Mus musculus

Receptors in cell-cell communication lists:
- Cd46 (Membrane cofactor protein): listed by Baccin 2020, Cain 2020, LIANA mouse consensus, OmniPath ligrecextra; secreted ligand; curators' verdict: not expressed; PMID 1717583, 8666815
- C3ar1 (C3a anaphylatoxin chemotactic receptor): listed by Baccin 2020, LIANA mouse consensus, OmniPath ligrecextra; secreted ligand; curators' verdict: not expressed; PMID 9725198, 16234578
- C5ar2 (C5a anaphylatoxin chemotactic receptor 2): listed by Baccin 2020, LIANA mouse consensus, OmniPath ligrecextra; secreted ligand; curators' verdict: irrelevant; PMID 11773063
- Cr2 (Complement receptor type 2): listed by CellChatDB v2, LIANA mouse consensus; COMPLEMENT signalling; secreted signaling; PMID 16234578
- Defa2 (Alpha-defensin 2): listed by Cain 2020
- Nrp1 (Neuropilin-1): listed by LIANA mouse consensus

Ligand: C4b
Protein name: Complement C4-B